Pathway figure: Graphical representation of the working model
Paper: DSG2 promotes pancreatic cancer stem cell maintenance via support of tumour and macrophage cellular cross-talk. Faming Wang, et al. Cell Death Dis. 2025 Dec;16(1). PMC12227620, F8
Text mining of the figure suggests these Homo sapiens genes: CXCR2, DSG2, CD44, CTNNB1, TCF7

Caption: DSG2 promotes the secretion of the cytokines IL-4 and GM-CSF, increasing the number of macrophages. The IL-8/CXCR2 axis interacts with DSG2, promoting the stemness and gemcitabine resistance of PCSCs through the Wnt/c-Myc/β-catenin pathway
